kappa-selenocarrageenan
Bos taurus, Comparative Toxicogenomics Database, MeSH C079969

Kappa-selenocarrageenan results in increased activity of protein:
- GPX1 (PMID 19269156)

Kappa-selenocarrageenan results in increased expression of mRNA:
- GPX1 (PMID 19269156)
